Relations of Homo sapiens USP25 in Comparative Toxicogenomics Database, through Pathway Commons
This database curates links between chemicals and genes. Its gene-to-gene pairs are inferred by rule, often only because both genes are linked to the same chemical, so the cited papers may not show a direct effect.

USP25 has its expression controlled by NOG [PMID 27188386].
USP25 has its state changed by AQP7 [PMID 11972053, 32406909]; AQP9 [PMID 11972053, 19341753, 32406909]; AS3MT [PMID 28537708, 32406909]; CTSL [PMID 23968587, 32406909]; GSTO1 [PMID 16930657, 32406909]; PNP [PMID 12928150, 19248796, 32406909]; SLCO1B1 [PMID 16479312, 32406909].
USP25 is affected by (-)-epigallocatechin 3-gallate [PMID 22079256]; CGP 52608 [PMID 28238834]; Vincristine [PMID 23649840]; acrolein [PMID 32699268]; all-trans-retinoic acid [PMID 20488242, 21934132, 33167477]; alpha-pinene [PMID 32699268]; amiodarone [PMID 19774075]; aristolochic acid A [PMID 33212167]; arsenite(3-) [PMID 32406909]; benzo[a]pyrene [PMID 20064835]; bisphenol A [PMID 20678512, 30816183, 31601247, 33221593]; butanal [PMID 26079696]; cadmium atom [PMID 24376830]; chromium(6+) [PMID 30690063]; cisplatin [PMID 27392435]; copper(II) sulfate [PMID 19549813]; cyclosporin A [PMID 20106945, 25562108]; dicrotophos [PMID 28302478]; dorsomorphin [PMID 27188386]; entinostat [PMID 26272509, 27188386]; formaldehyde [PMID 23649840]; geldanamycin [PMID 26705709]; methylmercury chloride [PMID 28001369]; ozone [PMID 32699268]; paracetamol [PMID 29067470, 33387578].
USP25 is affected by perfluorooctane-1-sulfonic acid [PMID 27153767]; phenylmercury acetate [PMID 26272509, 27188386]; potassium chromate [PMID 22079256, 22714537]; sodium arsenite [PMID 28595984, 34032870]; sunitinib [PMID 31533062]; thimerosal [PMID 27188386]; trichostatin A [PMID 24935251, 26272509, 27188386]; valproic acid [PMID 19101580, 21427059, 23179753, 24383497, 25979313, 26272509 and 2 more]; volatile organic compound [PMID 32699268].
USP25 is in a complex with G3BP1; RORA.